Ethoheptazine Drug Metabolism (SMP0130845)

Organism: Homo sapiens
Category: Metabolite Pathway / Metabolic

Description
Ethoheptazine is a drug that is not metabolized by the human body as determined by current research and biotransformer analysis. Ethoheptazine passes through the liver and is then excreted from the body mainly through the kidney.

Proteins
Solute carrier organic anion transporter family member 1B1 (SLCO1B1, Q9Y6L6)

Compounds and other labels in the diagram
Liver

References
PMID 29126136, PMID 10358072, PMID 10601278, PMID 10644574